MNXR129359: morphine 6-dehydrogenase

Reaction: NADH + H(+) + hydrocodone = dihydrocodeine + NAD(+)
Mass and charge balanced.
Compounds:
- NADH (MNXM10; chebi:57945), C21H27N7O14P2, charge -2, SMILES NC(=O)C1=CN([C@@H]2O[C@H](COP(=O)([O-])OP(=O)([O-])OC[C@H]3O[C@@H](N4C=NC5=C4N=CN=C5N)[C@H](O)[C@@H]3O)[C@@H](O)[C@H]2O)C=CC1
- H(+) (MNXM1; mnx:PROTON), H, charge 1, SMILES [H+]
- hydrocodone (MNXM738303; chebi:5779), C18H21NO3, charge 0, SMILES COC1=C2O[C@H]3C(=O)CC[C@H]4[C@H]5CC(=C2[C@@]34CCN5C)C=C1
- dihydrocodeine (MNXM727525; chebi:135276), C18H23NO3, charge 0, SMILES COC1=CC=C2C[C@@H]3[C@@H]4CC[C@H](O)[C@@H]5OC1=C2[C@]45CCN3C
- NAD(+) (MNXM8; chebi:57540), C21H26N7O14P2, charge -1, SMILES NC(=O)C1=CC=C[N+]([C@@H]2O[C@H](COP(=O)([O-])OP(=O)([O-])OC[C@H]3O[C@@H](N4C=NC5=C4N=CN=C5N)[C@H](O)[C@@H]3O)[C@@H](O)[C@H]2O)=C1
EC numbers: 1.1.1.218 (morphine 6-dehydrogenase)

The same reaction in each source database:
- SABIO-RK 10014: NAD+ + Dihydrocodeine = NADH + H+ + Hydrocodone
